7-(7-amino-7-methyl-5-azaspiro(2.4)heptan-5-yl)-6-fluoro-1-(2-fluoro-1-cyclopropyl)-1,4-dihydro-8-methoxy-4-oxo-3-quinolinecarboxylic acid
Rattus norvegicus, Comparative Toxicogenomics Database, MeSH C530475

7-(7-amino-7-methyl-5-azaspiro(2.4)heptan-5-yl)-6-fluoro-1-(2-fluoro-1-cyclopropyl)-1,4-dihydro-8-methoxy-4-oxo-3-quinolinecarboxylic acid results in increased expression of mRNA:
- Dusp1, Fos, Mt1a (PMID 20688128)

7-(7-amino-7-methyl-5-azaspiro(2.4)heptan-5-yl)-6-fluoro-1-(2-fluoro-1-cyclopropyl)-1,4-dihydro-8-methoxy-4-oxo-3-quinolinecarboxylic acid results in decreased expression of mRNA:
- Has2, Sstr1 (PMID 20688128)
